One subsystem of Recon3D, a genome-scale metabolic model of Homo sapiens, version 3.01: 21 reactions and 39 genes.

reaction | equation | compartment | EC | gene rule | PMID
L-Tyrosine:tRNA (Tyr) Ligase (AMP-Forming) | ATP + L-Tyrosine + TRNA(Tyr) => AMP + Diphosphate + L-Tyrosyl-tRNA(Tyr) | cytosol | 6.1.1.1 | YARS1 or YARS2 | -
L-Alanine:tRNA (Ala) Ligase (AMP-Forming) | ATP + L-Alanine + TRNA(Ala) => AMP + Diphosphate + L-Alanyl-tRNA(Ala) | cytosol | 6.1.1.7 | IGLL3P or AARS2 | -
L-Arginine:tRNA (Arg) Ligase (AMP-Forming) | ATP + L-Arginine + TRNA(Arg) => AMP + Diphosphate + L-Arginyl-tRNA(Arg) | cytosol | 6.1.1.19 | RARS1 or RARS2 | -
L-Asparagine:tRNA (Asn) Ligase (AMP-Forming) | ATP + L-Asparagine + TRNA(Asn) => AMP + Diphosphate + L-Asparaginyl-tRNA(Asn) | cytosol | 6.1.1.22 | NARS1 or NARS2 | -
L-Aspartate:tRNA (Asp) Ligase (AMP-Forming) | ATP + L-Aspartate + TRNA(Asp) => AMP + Diphosphate + L-Aspartyl-tRNA(Asp) | cytosol | 6.1.1.12 | DARS1 or DARS2 | -
L-Cysteine:tRNA (Cys) Ligase (AMP-Forming) | ATP + L-Cysteine + TRNA(Cys) => AMP + Diphosphate + L-Cysteinyl-tRNA(Cys) | cytosol | 6.1.1.16 | CARS1 or CARS2 | -
L-Glutamine:tRNA (Gln) Ligase (AMP-Forming) | ATP + L-Glutamine + TRNA(Gln) => AMP + Diphosphate + Glutaminyl-tRNA | cytosol | 6.1.1.18 | QARS1 | -
L-Glutamate:tRNA (Glu) Ligase (AMP-Forming) | ATP + L-Glutamate + TRNA(Glu) => AMP + Diphosphate + L-Glutamyl-tRNA(Glu) | cytosol | 6.1.1.17 | EARS2 or EPRS1 | -
Glycine:tRNA (Gly) Ligase (AMP-Forming) | ATP + Glycine + TRNA(Gly) => AMP + Diphosphate + Glycyl-tRNA(Gly) | cytosol | 6.1.1.14 | GARS1 | -
L-Histidine:tRNA (His) Ligase (AMP-Forming) | ATP + L-Histidine + TRNA(His) => AMP + Diphosphate + L-Histidyl-tRNA(His) | cytosol | 6.1.1.21 | HARS2 or HARS1 | -
L-Isoleucine:tRNA (Ile) Ligase (AMP-Forming) | ATP + L-Isoleucine + TRNA(Ile) => AMP + Diphosphate + L-Isoleucyl-tRNA(Ile) | cytosol | 6.1.1.5 | IARS2 or IARS1 | -
L-Leucine:tRNA (Leu) Ligase (AMP-Forming) | ATP + L-Leucine + TRNA(Leu) => AMP + Diphosphate + L-Leucyl-tRNA(Leu) | cytosol | 6.1.1.4 | LARS2 or LARS1 | -
L-Lysine:tRNAlys Ligase (AMP-Forming) | ATP + L-Lysine + TRNA(Lys) => AMP + Diphosphate + L-Lysyl-tRNA(Lys) | cytosol | 6.1.1.6 | KARS1 | -
L-Methionine:tRNAmet Ligase (AMP-Forming) | ATP + L-Methionine + TRNA(Met) => AMP + Diphosphate + L-Methionyl-tRNA(Met) | cytosol | 6.1.1.10 | MARS1 or MARS2 | -
10-Formyltetrahydrofolate:L-Methionyl-tRNA N-Formyltransferase | 10-Formyltetrahydrofolate + L-Methionyl-tRNA(Met) => 5,6,7,8-Tetrahydrofolate + N-Formylmethionyl-tRNA | cytosol | 2.1.2.9 | MTFMT | -
L-Phenylalanine:tRNA (Ala) Ligase (AMP-Forming) | ATP + L-Phenylalanine + TRNA(Phe) => AMP + Diphosphate + L-Phenylalanyl-tRNA(Phe) | cytosol | 6.1.1.20 | FARSB or FARS2 or FARSA | -
L-Proline:tRNA (Pro) Ligase (AMP-Forming) | ATP + L-Proline + TRNA(Pro) => AMP + Diphosphate + L-Prolyl-tRNA(Pro) | cytosol | 6.1.1.15 | EPRS1 or PARS2 | -
L-Serine:tRNA (Ser) Ligase (AMP-Forming) | ATP + L-Serine + TRNA(Ser) => AMP + Diphosphate + L-Seryl-tRNA(Ser) | cytosol | 6.1.1.11 | SARS1 or SARS2 | -
L-Threonine:tRNA (Thr) Ligase (AMP-Forming) | ATP + L-Threonine + TRNA(Thr) => AMP + Diphosphate + L-Threonyl-tRNA(Thr) | cytosol | 6.1.1.3 | TARS1 or TARS2 or TARS3 | -
L-Tryptophan -tRNA (Trp) Ligase (AMP-Forming) | ATP + L-Tryptophan + TRNA(Trp) => AMP + Diphosphate + L-Tryptophanyl-tRNA(Trp) | cytosol | 6.1.1.2 | WARS2 or WARS1 | -
L-Valine:tRNAval Ligase (AMP-Forming) | ATP + L-Valine + TRNA(Val) => AMP + Diphosphate + L-Valyl-tRNA(Val) | cytosol | 6.1.1.9 | VARS2 or VARS1 | -

Genes: YARS1, YARS2, IGLL3P, AARS2, RARS1, RARS2, NARS1, NARS2, DARS1, DARS2, CARS1, CARS2, QARS1, EARS2, EPRS1, GARS1, HARS2, HARS1, IARS2, IARS1, LARS2, LARS1, KARS1, MARS1, MARS2, MTFMT, FARSB, FARS2, FARSA, PARS2, SARS1, SARS2, TARS1, TARS2, TARS3, WARS2, WARS1, VARS2, VARS1

Subsystem: Aminoacyl-tRNA biosynthesis